# xylR regulon

Organism: Escherichia coli K-12 MG1655
Source: CoryneRegNet 7

Activated targets (6):
Operon starting at b3565
  - xylB (b3564), xylulokinase: experimental (RegulonDB)
  - xylA (b3565), xylose isomerase: site CAATTATGTTATTTCACA and CTATTGAGATAATTCACA, experimental (RegulonDB)
Operon starting at b3566
  - xylF (b3566), xylose ABC transporter periplasmic binding protein: site GATAAAAATCTGTAATTG and AACCAAAAATCGTAATCG, experimental (RegulonDB)
  - xylG (b3567), xylose ABC transporter ATP binding subunit: experimental (RegulonDB)
  - xylH (b3568), xylose ABC transporter membrane subunit: experimental (RegulonDB)
  - xylR (b3569), DNA-binding transcriptional dual regulator XylR: experimental (RegulonDB)

Repressed targets (1):
- araC (b0064), DNA-binding transcriptional dual regulator AraC: site TTGTTACGCGTTTTTGTC and CTGCCGTGATTATAGACA, experimental (RegulonDB)

Regulator gene: b3569, DNA-binding transcriptional dual regulator XylR
